Target: GTF3C6
Organism: Homo sapiens
Identifier: Q969F1
Protein name: General transcription factor 3C polypeptide 6

Regulation collected from pathway and interaction resources:
MYC (Myc proto-oncogene protein) activates GTF3C6 [SPIKE; PMID 17093053]
FOXP3 (Forkhead box protein P3) regulates transcription of GTF3C6 [HTRIdb; PMID 20554955]

Intercellular roles and location: intracellular